Molecular mechanisms of SN2, SP6A, CDF1 genes and their role in the regulation of potato tuberization
Molecular Mechanisms Underlying Defense Responses of Potato (Solanum tuberosum L.) to Environmental Stress and CRISPR/Cas-Mediated Engineering of Stress Tolerance. Maxim Sutula, et al. Plants (Basel). 2025 Jul;14(13). PMC12252150, F6

Molecular mechanisms of SN2, SP6A, CDF1 genes and their role in the regulation of potato tuberization. In wild-type potato (left panel), SN2 functions as a positive regulator of abscisic acid (ABA) signaling by upregulating the ABA receptor StPYL1 and repressing PP2C, which in turn, activates SnRK2.2/2.3/2.6 kinases and enhances ABI5-mediated transcription, promoting tuber initiation. SP6A encodes a mobile FT-like protein that integrates H2O2 signaling with photoperiod and sucrose-responsive pathways. H2O2 accumulation induces SP6A expression, repressing StCO, and GA biosynthesis (GA20ox1), while activating StBEL5, StCDPK1, POTH1, and StRboh to drive stolon swelling and tuber formation. CDF1, under short-day conditions, is rhythmically expressed from a 288 bp light- and clock-responsive promoter and represses StCO, thereby derepressing SP6A and activating the tuberization program. Under long-day conditions, CDF1 is destabilized by StFKF1 and StGI, preventing premature tuber formation. CRISPR/Cas9-mediated knockout of StSN2 (right panel) diminishes ABA signal amplification, suppressing ABI5 activation and leading to reduced tuber formation. Disruption of SP6A abolishes H2O2 responsiveness, silencing downstream signaling and inhibiting tuber induction. Targeted deletion of cis-elements within the CDF1 promoter reduces its photoperiod-regulated expression amplitude, delaying tuber initiation by ~5–6 days and moderately reducing plant biomass, while maintaining its rhythmic expression pattern
